Ubiquinone Biosynthesis in Homo sapiens
Subsystem of RECON1, a genome-scale metabolic model of Homo sapiens. It holds 14 reactions and 4 genes.

- 3-(4-Hydroxyphenyl)pyruvate + H+ + NADH → 3 4 Hydroxyphenyl lactate + NAD+ in the mitochondria. 3  4 hydroxyphenyl  lactate formation (EC 1.1.1.237, 1.1.1.222), no gene assigned.
- 3 4 Hydroxyphenyl lactate → Trans 4 Hydroxycinnamate + H2O in the mitochondria. 4 hydroxycinnamate formation (EC 4.2.1.-), no gene assigned.
- Trans 4 Hydroxycinnamate + ATP + CoA → AMP + P coumaroyl CoA + Diphosphate in the mitochondria. P coumaroyl CoA formation (EC 6.2.1.12), no gene assigned.
- CoA + P coumaroyl CoA + H2O + NAD+ → 4 hydroxybenoyl CoA + Acetyl-CoA + H+ + NADH in the mitochondria. 4 hydroxybenzoyl CoA formation, no gene assigned.
- 4 hydroxybenoyl CoA + H2O → 4-Hydroxybenzoate + CoA + H+ in the mitochondria. 4 hydroxybenzoate formation (EC 3.1.2.23), no gene assigned.
- 4-Hydroxybenzoate + All trans Decaprenyl diphosphate → 3-Decaprenyl-4-hydroxybenzoate + Diphosphate in the mitochondria. Hydroxybenzoate Decaprenyltransferase (EC 2.5.1.39), encoded by COQ2.
- 3-Decaprenyl-4-hydroxybenzoate + H+ + NADH + O2 → 3-Decaprenyl-4,5-dihdydroxybenzoate + H2O + NAD+ in the mitochondria. Hydroxylation of 3-Decaprenyl-4-hydroxybenzoate (NADH), no gene assigned.
- 3-Decaprenyl-4,5-dihdydroxybenzoate + S-Adenosyl-L-methionine → 3-Decaprenyl-4-hydroxy-5-methoxybenzoate + S-Adenosyl-L-homocysteine + H+ in the mitochondria. Dihydroxydecaprenylbenzoate methyltransferase, encoded by COQ3.
- 3-Decaprenyl-4-hydroxy-5-methoxybenzoate + H+ → 2-Decaprenyl-6-methoxyphenol + CO2 in the mitochondria. 3-Decaprenyl-4-hydroxy-5-methoxybenzoate  decarboxylation (EC 4.1.1), no gene assigned.
- 2-Decaprenyl-6-methoxyphenol + O2 → 2-Decaprenyl-6-methoxy-1,4-benzoquinone + H2O in the mitochondria. Ubiquinone biosynthesis monooxgenase COQ6, encoded by COQ6 or COQ6.
- 2-Decaprenyl-6-methoxy-1,4-benzoquinone + S-Adenosyl-L-methionine → 2-Decaprenyl-3-methyl-6-methoxy-1,4-benzoquinone + S-Adenosyl-L-homocysteine + H+ in the mitochondria. Ubiquinone biosynthesis methyltransferase COQ5, no gene assigned.
- 2-Decaprenyl-3-methyl-6-methoxy-1,4-benzoquinone + H+ + NADPH + O2 → 2-Decaprenyl-3-methyl-5-hydroxy-6-methoxy-1,4-benzoquinone + H2O + NADP+ in the mitochondria. Ubiquinone biosynthesis COQ7, encoded by COQ7.
- 2-Decaprenyl-3-methyl-5-hydroxy-6-methoxy-1,4-benzoquinone + S-Adenosyl-L-methionine → S-Adenosyl-L-homocysteine + H+ + Ubiquinone-10 in the mitochondria. Methyltransferase COQ3, encoded by COQ3.
- 3-Decaprenyl-4-hydroxybenzoate + H+ + NADPH + O2 → 3-Decaprenyl-4,5-dihdydroxybenzoate + H2O + NADP+ in the mitochondria. Hydroxylation of 3-Decaprenyl-4-hydroxybenzoate (NADPH), no gene assigned.